isoborneol
Oryctolagus cuniculus, Comparative Toxicogenomics Database, MeSH C022871

Effects on cell and tissue processes:
- isoborneol results in increased intestinal absorption, in Intestines (PMID 23691437)
- [isoborneol results in increased intestinal absorption] which results in increased abundance of ginsenoside Re, in Tissues (PMID 23691437)
- [isoborneol results in increased intestinal absorption] which results in increased abundance of ginsenoside Rg1, in Tissues (PMID 23691437)
- [isoborneol results in increased intestinal absorption] which results in increased abundance of notoginsenoside R1, in Tissues (PMID 23691437)
